Caption: Mechanisms of cellular disulfidptosis. Glucose starvation and high levels of SLC7A11 resulted in cellular NADPH depletion and cystine accumulation, which further led to F-actin collapse and ultimately induced cellular disulfidptosis. GLUT Glucose transporter, PPP Pentose phosphate pathway, SLC7A11 Solute carrier family 7 member 11, NADPH nicotinamide adenine dinucleotide phosphate. Interconnections between cell death
Paper: Epigenetic regulation of diverse cell death modalities in cancer: a focus on pyroptosis, ferroptosis, cuproptosis, and disulfidptosis. Shimeng Zhou, et al. J Hematol Oncol. 2024;17:22. PMC11040947, F5
Pathway figure: Epigenetic regulation of diverse cell death modalities in cancer: a focus on pyroptosis, ferroptosis, cuproptosis, and disulfidptosis
